MNXR194206: reaction in the MetaNetX namespace

Reaction: hexadecanoate + L-phenylalanine = N-hexadecanoyl-L-phenylalanine + H2O
Mass and charge balanced.

The same reaction in each source database:
- Rhea 64124: N-hexadecanoyl-L-phenylalanine + H2O = hexadecanoate + L-phenylalanine
